MNXR132363: reaction in the MetaNetX namespace

Reaction: N-[(R)-3-Hydroxybutyryl]-L-glutamyl-L-leucyl-6-aminohexanyl-L-aspartyl-D-leucyl-L-leucyl-N-acetylcysteamine thioester (MNXM164929) = Surfactin containing 6-Aminohexanoic acid (3/4) (MNXM169178) + N-acetylcysteamine (MNXM63546) + H2O (WATER)
Not balanced or not checked.
Compounds:
- N-[(R)-3-Hydroxybutyryl]-L-glutamyl-L-leucyl-6-aminohexanyl-L-aspartyl-D-leucyl-L-leucyl-N-acetylcysteamine thioester (MNXM164929; sabiorkM:29467)
- Surfactin containing 6-Aminohexanoic acid (3/4) (MNXM169178; sabiorkM:29466)
- N-acetylcysteamine (MNXM63546; chebi:74410), C4H9NOS, charge 0, SMILES CC(=O)NCCS
- H2O (WATER; mnx:WATER), H2O, charge 0, SMILES [H]O[H]
EC numbers: 3.1.2

The same reaction in each source database:
- SABIO-RK 13819: N-[(R)-3-Hydroxybutyryl]-L-glutamyl-L-leucyl-6-aminohexanyl-L-aspartyl-D-leucyl-L-leucyl-N-acetylcysteamine thioester = H2O + N-Acetylcysteamine + Surfactin containing 6-Aminohexanoic acid (3/4)
